EC 3.4.21.88: Repressor LexA (BRENDA) (part 2 of 2)
Reaction: Hydrolysis of Ala84-/-Gly bond in repressor LexA

Protein in [Bacillus thuringiensis] serovar konkukian: lexA (Q6HFB0) [Caveney 2019]
Natural substrates and products in [Bacillus thuringiensis] serovar konkukian: LexA-gp7 interaction forms a heterohexamer with 2:4 stoichiometry. Gp7 interacts with Bacillus thuringiensis LexA C-terminal domain [Caveney 2019]
Activators (+) in [Bacillus thuringiensis] serovar konkukian: RecA (RecA binds to and polymerizes on single-stranded DNA, which is a product of DNA damage. As a complex, it activates the autocleavage of LexA thereby lifting repression of SOS genes under DNA-damage conditions) [Caveney 2019]
Function in [Bacillus thuringiensis] serovar konkukian: a monodisperse mixture of gp7 and LexA appears as a 72-kDa heterohexameric complex composed of a tetrameric gp7 and dimeric LexA. Modeling of LexA-gp7 interaction in which gp7 acts as a small scaffold to orient the N-terminal and C-terminal domains of LexA such that the binding affinity to DNA is increased. LexA-gp7 Interaction forms a heterohexamer with 2:4 stoichiometry [Caveney 2019]; physiological function (LexA is a central repressor in the SOS response. During infection of Bacillus thuringiensis with GIL01 bacteriophage, bacterial LexA represses the SOS response and the phage lytic cycle by binding DNA, the interaction is further stabilized upon binding of a viral protein, phage-borne gp7. Analysis of binding stoichiometry and potential interaction with LexA using surface plasmon resonance, static light scattering, and small-angle X-ray scattering, overview. LexA binds and represses expression through binding of dinBox1/1b, with LexA affinity for this region increased through interaction with a viral accessory protein gp7. Removal of the last six C-terminal residues of gp7 does not prevent its interaction with LexA. Modeling of LexA-gp7 interaction in which gp7 acts as a small scaffold to orient the N-terminal and C-terminal domains of LexA such that the binding affinity to DNA is increased. LexA-gp7 Interaction forms a heterohexamer with 2:4 stoichiometry. Under regular growth conditions, LexA binds SOS-box sequences upstream of DNA repair genes to suppress the expression of these genes) [Caveney 2019]
Post-translational modification in [Bacillus thuringiensis] serovar konkukian: proteolytic modification (RecA binds to and polymerizes on single-stranded DNA, which is a product of DNA damage. As a complex, it activates the autocleavage of LexA thereby lifting repression of SOS genes under DNA-damage conditions) [Caveney 2019]
Subunits in [Bacillus thuringiensis] serovar konkukian: homodimer (2 * 26000, SDS-PAGE) [Caveney 2019]; a monodisperse mixture of gp7 and LexA appears as a 72-kDa heterohexameric complex composed of a tetrameric gp7 and dimeric LexA [Caveney 2019]
Molecular weight in [Bacillus thuringiensis] serovar konkukian: 50000 Da (gel filtration) [Caveney 2019]
Names used in [Bacillus thuringiensis] serovar konkukian: LexA [Caveney 2019]

Protein in Pseudomonas aeruginosa: lexA (P37452) [Garriga 1992]; studied in [Lee 2008]
Natural substrates and products in Pseudomonas aeruginosa: involved in SOS response to DNA damage through recA-lexA regulon [Garriga 1992]
Subunits in Pseudomonas aeruginosa: x * 22506, calculated from the deduced amino acid sequence [Garriga 1992]
Molecular weight in Pseudomonas aeruginosa: 22506 Da (x * 22506, calculated from the deduced amino acid sequence) [Garriga 1992]
pI in Pseudomonas aeruginosa: 6.13 (calculated from the deduced amino acid sequence) [Garriga 1992]
Cloning in Pseudomonas aeruginosa: transformed into Escherichia coli JL2301 [Garriga 1992]
Names used in Pseudomonas aeruginosa: LexA [Lee 2008]; LexA transcriptional repressor [Lee 2008]

Protein in Shewanella piezotolerans: lexA (B8CUX0) [Jian 2015]
Substrates and products in Shewanella piezotolerans: LexA is a DNA-binding protein [Jian 2015]
Function in Shewanella piezotolerans: malfunction (a lexA deletion strain WP3DELTAlexA shows no growth defects at 4-20°C) [Jian 2015]; physiological function (LexA is a DNA-binding protein and a SOS regulator. SOS is a formidable strategy used by bacteria against various environmental stresses. The LexA protein is a transcriptional regulator situated in the central position of the SOS pathway) [Jian 2015]
Expression in Shewanella piezotolerans: up-regulated (transcription of gene lexA is upregulated during cold acclimatization and after cold shock) [Jian 2015]
Variants in Shewanella piezotolerans: construction of a lexA deletion strain WP3DELTAlexA, no growth defect is observed. 481 and 108 genes are differentially expressed at 20°C and 4°C, respectively, as demonstrated by comparative whole genome microarray analysis [Jian 2015]
Temperature range in Shewanella piezotolerans: the SOS regulator is significantly influenced by environmental temperatures [Jian 2015]
Cloning in Shewanella piezotolerans: gene lexA, quantitative enzyme PCR expression analysis [Jian 2015]

Protein in Rhodobacter capsulatus: lexA (D5ALN0) [Kuchinski 2016]
Natural substrates and products in Rhodobacter capsulatus: Rhodobacter capsulatus LexA binds to the predicted promoter regions of lexA, recA, and cckA and represses cckA and recA transcription. Putative LexA binding sites are present 5' of SOS response gene homologues and the RcGTA regulatory gene cckA [Kuchinski 2016]
Function in Rhodobacter capsulatus: malfunction (deletion of the lexA gene results in the abolition of detectable RcGTA production and an about 10fold reduction in recipient capability. Expression of gene cckA, encoding the sensor kinase CckA, is increased over 5fold in the lexA mutant, and a lexA/cckA double mutant is found to have the same phenotype as a DELTAcckA single mutant in terms of RcGTA production. The RcGTA-deficient phenotype of the lexA mutant is largely due to the overexpression of cckA. RcGTA transposon Tn5 mutagenesis, overview) [Kuchinski 2016]; metabolism (LexA-mediated repression of recA expression is a hallmark of the prototypical SOS response) [Kuchinski 2016]; identification of putative Lex binding sites located 5' of typical SOS response coding sequences and also 5' of the RcGTA regulatory gene cckA, which encodes a hybrid histidine kinase homologue [Kuchinski 2016]; physiological function (the LexA repressor, the master regulator of the SOS response in many bacteria, as a regulator of RcGTA activity. Gene transfer agent of Rhodobacter capsulatus (RcGTA) is a genetic exchange element that combines central aspects of bacteriophage-mediated transduction and natural transformation. RcGTA particles resemble a small double-stranded DNA bacteriophage, package random about 4-kb fragments of the producing cell genome, and are released from a subpopulation (below 1%) of cells in a stationary-phase culture. RcGTA particles deliver this DNA to surrounding Rhodobacter capsulatus cells, and the DNA is integrated into the recipient genome though a process that requires homologs of natural transformation genes and RecA-mediated homologous recombination. LexA is required for RcGTA production and maximal recipient capability, the regulation of RcGTA production is complex and involves several bacterial regulatory factors) [Kuchinski 2016]
Variants in Rhodobacter capsulatus: construction of knockout mutant DELTAlexA mutant, the decrease in gene transfer frequency from the DELTAlexA mutant is associated with a decrease in transcription of the RcGTA structural gene cluster, the -galactosidase activities of WTand DELTAlexA mutant cells containing a plasmid with the RcGTA promoter fused to lacZ are compared. RcGTA recipient capability is decreased in the DELTAlexA mutant, phenotype, and morphology of DELTAlexA mutant cells, overview [Kuchinski 2016]
Cloning in Rhodobacter capsulatus: gene lexA, construction of complementing plasmid pLexA from the rcc02361 coding region and flanking sequences are amplified from SB1003 genomic DNA, digested, and cloned into plasmid pCM62 [Kuchinski 2016]

Protein in Staphylococcus aureus: wild type and mutant containing G94E that prevents cleavage of the LexA [Ubeda 2007]; studied in [Lee 2008]
Substrates and products in Staphylococcus aureus: DNA + H2O -> LexA-DNA complexes (product: detected by electrophoretical mobility shift assays, LexA repressor is the key regulatory protein of the DNA repair system, the SOS response. LexA is directly involved in SOS induction of the Staphylococcus aureus pathogenicity islands, SaPIs. LexA represses SaPI operon I containing ORF5, ORF7, 8 and 9) [Ubeda 2007]
Variants in Staphylococcus aureus: G94E (prevents cleavage of the LexA) [Ubeda 2007]
Names used in Staphylococcus aureus: LexA [Ubeda 2007, Lee 2008]; LexA repressor [Ubeda 2007]; LexA transcriptional repressor [Lee 2008]

Protein in Corynebacterium glutamicum: strain ATCC 13032, gene lexA [Jochmann 2009]
Variants in Corynebacterium glutamicum: deletion of lexA gene of strain ATCC 13032 to create the mutant strain NJ2114, which has an elongated cell morphology and an increased doubling time. Comparison of SOS regulon, the transcriptomes of NJ2114, and a DNA-damage-induced wild-type strain with the wild-type control using DNA microarray hybridization, overview [Jochmann 2009]
Subunits in Corynebacterium glutamicum: LexA protein contains an N-terminal helix-turn-helix motif of the wingedhelix type, amino acid residues 31-96, and a C-terminal LexA/signal peptidase domain, amino acid residues 133-252 [Jochmann 2009]
Cloning in Corynebacterium glutamicum: wild-type strain ATCC 13032 and mutant strain NJ2114, DNA sequence and genetic structure determination and analysis, and gene expression profiling of the lexA. Detection of 46 potential SOS boxes located upstream of differentially expressed transcription units. Binding of a hexahistidyl-tagged LexA protein to 40 double-stranded oligonucleotides containing the potential SOS boxes. LexA binds not only to SOS boxes in the promoter-operator region of upregulated genes, but also to SOS boxes detected upstream of downregulated genes, overview. Genetic organization of the lexA-divS intergenic region deduced from promoter mapping. LexA expression in Escherichia coli strain BL21(DE3) [Jochmann 2009]
Names used in Corynebacterium glutamicum: Cg2114 [Jochmann 2009]; LexA [Jochmann 2009]; LexA protein [Jochmann 2009]

Protein in Pectobacterium carotovorum: lexA (Q04596) [Garriga 1992]
Natural substrates and products in Pectobacterium carotovorum: involved in SOS response to DNA damage through recA-lexA regulon [Garriga 1992]
Subunits in Pectobacterium carotovorum: x * 22320, calculated from the deduced amino acid sequence [Garriga 1992]
Molecular weight in Pectobacterium carotovorum: 22320 Da (x * 22320, calculated from the deduced amino acid sequence) [Garriga 1992]
pI in Pectobacterium carotovorum: 5.95 (calculated from the deduced amino acid sequence) [Garriga 1992]
Cloning in Pectobacterium carotovorum: transformed into Escherichia coli JL2301 [Garriga 1992]

Protein in Pseudomonas putida: lexA (P0A154) [Garriga 1992]
Natural substrates and products in Pseudomonas putida: involved in SOS response to DNA damage through recA-lexA regulon [Garriga 1992]
Subunits in Pseudomonas putida: x * 22147, calculated from the deduced amino acid sequence [Garriga 1992]
Molecular weight in Pseudomonas putida: 22147 Da (x * 22147, calculated from the deduced amino acid sequence) [Garriga 1992]
pI in Pseudomonas putida: 6.24 (calculated from the deduced amino acid sequence) [Garriga 1992]
Cloning in Pseudomonas putida: transformed into Escherichia coli JL2301 [Garriga 1992]

Protein in Salmonella enterica subsp. enterica serovar Typhimurium: lexA (P0A273) [Garriga 1992]
Natural substrates and products in Salmonella enterica subsp. enterica serovar Typhimurium: involved in SOS response to DNA damage through recA-lexA regulon [Garriga 1992]
Subunits in Salmonella enterica subsp. enterica serovar Typhimurium: x * 22307, calculated from the deduced amino acid sequence [Garriga 1992]
Molecular weight in Salmonella enterica subsp. enterica serovar Typhimurium: 22307 Da (x * 22307, calculated from the deduced amino acid sequence) [Garriga 1992]
pI in Salmonella enterica subsp. enterica serovar Typhimurium: 5.7 (calculated from the deduced amino acid sequence) [Garriga 1992]
Cloning in Salmonella enterica subsp. enterica serovar Typhimurium: transformed into Escherichia coli JL2301 [Garriga 1992]

Protein in Leptospira interrogans serovar Copenhageni: M3G1T5 (M3G1T5) [Schons-Fonseca 2016]
Substrates and products in Leptospira interrogans serovar Copenhageni: genome-wide mapping of LexA1 binding sites using ChIP-qPCR, determination of genes directly associated with LexA1 binding sites, overview. the LexA1 binding site is a 16 nt palindrome whose consensus is roughly CTnnACnnnnGTnnAG, it is present in all sequences shown to bind to LexA1 in serovar Copenhageni. Almost every peak of LexA1 binding is located upstream of a gene, in potential regulatory regions. LexA1-bound genes show decreased or no differential expression after DNA damage; products: (not stated) [Schons-Fonseca 2016]; genome-wide mapping of LexA1 binding sites using ChIP-qPCR, determination of genes directly associated with LexA1 binding sites, overview. the LexA1 binding site is a 16 nt palindrome whose consensus is roughly CTnnACnnnnGTnnAG, it is present in all sequences shown to bind to LexA1 in serovar Copenhageni. Almost every peak of LexA1 binding is located upstream of a gene, in potential regulatory regions. LexA1-bound genes show decreased or no differential expression after DNA damage; products: LT2050 [Schons-Fonseca 2016]
Function in Leptospira interrogans serovar Copenhageni: physiological function isozyme LexA1 is probably the main regulator of the SOS response in Leptospira interrogans. In addition to both lexA genes and their operons, recA, recN and dinP are LexA1-bound and induced by DNA damage. LexA1 binds to the upstream sequence of both lexA1 and lexA2. Global transcriptional profiling during UV-C DNA damage response, overview. Two prophages heavily induce 12 h after UV-C irradiation involving LexA1 binding. Determination of LexA1 SOS box and DNA damage-inducible LexA1-bound genes [Schons-Fonseca 2016]
Names used in Leptospira interrogans serovar Copenhageni: LexA1 [Schons-Fonseca 2016]; lexA_1 [Schons-Fonseca 2016]

Protein in Vibrio cholerae serotype O1: strain HK386 and modified lysogen strain HK138 [Kimsey 2009]
Natural substrates and products in Vibrio cholerae serotype O1: Vibrio cholerae LexA coordinates CTX prophage gene expression, overview. CTXPhi genes require for virion production initiate transcription from the strong PA promoter, which is dually repressed in lysogens by the phage-encoded repressor RstR and the host-encoded SOS repressor LexA. RstR both positively and negatively autoregulates its own expression from this promoter. LexA is absolutely required for RstR-mediated activation of PR transcription. Mechanisms, detailed overview [Kimsey 2009]
Function in Vibrio cholerae serotype O1: physiological function (Vibrio cholerae LexA coordinates CTX prophage gene expression, overview. CTXPhi genes require for virion production initiate transcription from the strong PA promoter, which is dually repressed in lysogens by the phage-encoded repressor RstR and the host-encoded SOS repressor LexA. RstR both positively and negatively autoregulates its own expression from this promoter. LexA is absolutely required for RstR-mediated activation of PR transcription. Mechanisms, detailed overview) [Kimsey 2009]
Variants in Vibrio cholerae serotype O1: construction of strain BW27784 sulA6209 lexA71, that lacks LexA activity [Kimsey 2009]
Names used in Vibrio cholerae serotype O1: LexA [Kimsey 2009]

Protein in Anabaena sp.: Q8YMM5 [Kumar 2015]
Substrates and products in Anabaena sp.: repressor LexA exhibits a RecA-independent and alkaline pH-dependent autoproteolytic cleavage. The autoproteolytic cleavage occurs at pH 8.5 and above, is stimulated by the addition of Ca2+ and in the temperature range of 3057°C. The cleavage occurs at the peptide bond between Ala84 and Gly85, and optimal cleavage requires the presence of Ser118and Lys159. Cleavage of Anabaena LexA is affected upon deletion of three amino acids, G86L87I88 [Kumar 2015]
Expression in Anabaena sp.: exposure to SOS-response inducing stresses, such as UV-B and mitomycin C neither affects the expression of LexA in Anabaena nor induces cleavage of LexA in either Anabaena 7120 or Escherichia coli overexpressing Anabaena LexA protein [Kumar 2015]
Post-translational modification in Anabaena sp.: proteolytic modification (repressor LexA exhibits a RecA-independent and alkaline pH-dependent autoproteolytic cleavage. The autoproteolytic cleavage occurs at pH 8.5 and above, is stimulated by the addition of Ca2+ and in the temperature range of 3057°C. The cleavage occurs at the peptide bond between Ala84 and Gly85, and optimal cleavage requires the presence of Ser118and Lys159. Cleavage of Anabaena LexA is affected upon deletion of three amino acids, G86L87I88) [Kumar 2015]
Names used in Anabaena sp.: LexA [Kumar 2015]

Protein in Cereibacter sphaeroides: studied in [Lee 2008]
Substrates and products in Cereibacter sphaeroides: LexA paralogue can activate transcription [Lee 2008]
Names used in Cereibacter sphaeroides: LexA [Lee 2008]; LexA transcriptional repressor [Lee 2008]

Protein in synthetic construct: potent chimeric transcription factor XV comprising the DNA-binding domain of LexA and the transactivation domain of herpes simplex virus regulatory protein VP16 [Kodama 2009]
Substrates and products in synthetic construct: upon binding to aryl hydrocarbon receptor ligands, XDVs (recombinant aryl hydrocarbon receptors) act as functional transcription factors, independent of aryl hydrocarbon receptor nuclear translocator, to induce the expression of a reporter gene (LacZ) driven by a synthetic LexA-responsive promoter in the yeast strain L40 [Kodama 2009]
Cloning in synthetic construct: cDNAs encoding the LexA DNA-binding domain (residues 1-202; X) and the herpes simplex virus regulatory protein VP16 transactivation domain (residues 413-490; V and Vstop) amplified from pEG202 [Kodama 2009]
Names used in synthetic construct: LexA [Kodama 2009]

Function in unnamed organism: evolution evolutionary dynamics of the SOS response involving the LexA enzyme, overview. The composition of the SOS genetic network and the binding motif of its transcriptional repressor, LexA, vary greatly across bacterial clades. Multiple sequence alignment of available LexA protein sequences for the phylum Verrucomicrobia, using the information in Escherichia coli LexA cyrstal structure (UniProt ID P0A7C2). The core Verrucomicrobia LexA regulon comprises three operons involved in DNA repair and mutagenesis, i.e. lexA, splB, and imuA-imuB-dnaE2. The Verrucomicrobia LexA regulon is highly variable and incorporates novel functions, overview Verrucomicrobia physiological function the SOS response is the primary bacterial mechanism to address DNA damage, coordinating multiple cellular processes that include DNA repair, cell division, and translesion synthesis. In contrast to other regulatory systems, the composition of the SOS genetic network and the binding motif of its transcriptional repressor, LexA, vary greatly across bacterial clades Verrucomicrobia [Erill 2016]
Variants in unnamed organism: site-directed mutagenesis of the Verrucomicrobium spinosum recA promoter confirms that LexA binds a 14 bp palindromic motif with consensus sequence TGTTC-N4-GAACA Verrucomicrobia [Erill 2016]
Cloning in unnamed organism: gene lexA, comparative genomics and analysis of the core SOS regulon Verrucomicrobia [Erill 2016]
Organism in unnamed organism: Verrucomicrobia [Erill 2016]

Protein in Bacillus subtilis / Xanthomonas sp.: studied in [Lee 2008]
Names used in Bacillus subtilis / Xanthomonas sp.: LexA [Lee 2008]; LexA transcriptional repressor [Lee 2008]

Protein in Mycobacterium tuberculosis H37Rv: lexA (P9WHR7) [Smollett 2009, Chandran 2010, Smollett 2012, Chandran 2019]
Substrates and products in Mycobacterium tuberculosis H37Rv: presence of LexA-Myc is present in cell-free extract from Mycobacterium tuberculosis expressing pKS04 but not pKS04mut1 or pEJMyc. The translational start site for LexA is upstream of residue 1, it is translated from a start codon 57 bp further upstream at the transcriptional start site [Smollett 2009]; qualitative analysis of DNA-binding activities of MtLexA and its mutants, MtLexA binds to dsDNA with the consensus sequence GAAC-N4-GTTT/C. Modeling of the MtLexA-DNA complex, overview. The length of the flanking sequences of bound DNA does not affect DNA binding by LexA. Analysis of autocatalytic cleavage of MtLexA and enzyme mutants [Chandran 2019]

Protein in Salmonella enterica: ATCC 14028, but recAo6869 Km [Medina-Ruiz 2010]
Variants in Salmonella enterica: introduction of a mutation recAo6869 in the LexA binding site, in the promoter region of the recA gene, leads to dramatically decreased fitness of orally but not intraperitoneally inoculated recAo6869 cells. However, the SOS response of this mutant is induced normally, and there is no increase in the sensitivity of the strain toward DNA-damaging agents, bile salts, or alterations in pH. Nevertheless, recAo6869 cells are unable to swarm and their capacity to cross the intestinal epithelium is significantly reduced, phenotype, detailed overview. The rate of RecA protein accumulation increases about 5fold in mitomycin C-treated wild-type cells, whereas no induction is observed in the lexA3(Ind) strain [Medina-Ruiz 2010]
Names used in Salmonella enterica: LexA protein [Medina-Ruiz 2010]

Protein in no activity in Streptococcus thermophilus: a small DNA region upstream of the recA transcriptional start site carries all the information needed for normal regulation of the S. thermophilus recA gene [Giese 2008]
Names used in no activity in Streptococcus thermophilus: LexA [Giese 2008]

Protein in Bacillus thuringiensis: studied in [Fornelos 2011]
Function in Bacillus thuringiensis: malfunction (Bacillus thuringenis LexA binds to dinBox sequences in the temperate phage GIL01, repressing phage gene expression during lysogeny and providing the switch necessary to enter lytic development) [Fornelos 2011]

Protein in Anabaena sp. PCC 7120: Q8YMM5 [Kumar 2015]
Substrates and products in Anabaena sp. PCC 7120: repressor LexA exhibits a RecA-independent and alkaline pH-dependent autoproteolytic cleavage. The autoproteolytic cleavage occurs at pH 8.5 and above, is stimulated by the addition of Ca2+ and in the temperature range of 3057°C. The cleavage occurs at the peptide bond between Ala84 and Gly85, and optimal cleavage requires the presence of Ser118and Lys159. Cleavage of Anabaena LexA is affected upon deletion of three amino acids, G86L87I88 [Kumar 2015]

Protein in Mycobacterium tuberculosis ATCC 25618: lexA (P9WHR7) [Chandran 2019]
Substrates and products in Mycobacterium tuberculosis ATCC 25618: qualitative analysis of DNA-binding activities of MtLexA and its mutants, MtLexA binds to dsDNA with the consensus sequence GAAC-N4-GTTT/C. Modeling of the MtLexA-DNA complex, overview. The length of the flanking sequences of bound DNA does not affect DNA binding by LexA. Analysis of autocatalytic cleavage of MtLexA and enzyme mutants [Chandran 2019]

Protein in Shewanella piezotolerans JCM 13877 / Shewanella piezotolerans WP3: lexA (B8CUX0) [Jian 2015]
Substrates and products in Shewanella piezotolerans JCM 13877 / Shewanella piezotolerans WP3: LexA is a DNA-binding protein [Jian 2015]

Protein in Rhodobacter capsulatus ATCC BAA-309 / Rhodobacter capsulatus NBRC 16581 / Rhodobacter capsulatus SB1003: lexA (D5ALN0) [Kuchinski 2016]
Natural substrates and products in Rhodobacter capsulatus ATCC BAA-309 / Rhodobacter capsulatus NBRC 16581 / Rhodobacter capsulatus SB1003: Rhodobacter capsulatus LexA binds to the predicted promoter regions of lexA, recA, and cckA and represses cckA and recA transcription. Putative LexA binding sites are present 5' of SOS response gene homologues and the RcGTA regulatory gene cckA [Kuchinski 2016]

Protein in Bacillus thuringiensis serovar israelensis ATCC 35646: Q3ET60 (G9842) [Fornelos 2015]
Natural substrates and products in Bacillus thuringiensis serovar israelensis ATCC 35646: LexA binds to dinBox1 and to half-site dinBox1b in the SOS boxes in the lysogenic promoter P1 of phage GIL01. The dinBox1 is a 14-bp long sequence in the P1 promoter region that is similar to the consensus LexA binding site in Bacillus subtilis (CGAAC(n)4GTTCG). Transcription from promoter P1 is regulated by host LexA and phage-borne factors [Fornelos 2015]

Protein in [Bacillus thuringiensis] serovar konkukian 97-27: lexA (Q6HFB0) [Caveney 2019]
Natural substrates and products in [Bacillus thuringiensis] serovar konkukian 97-27: LexA-gp7 interaction forms a heterohexamer with 2:4 stoichiometry. Gp7 interacts with Bacillus thuringiensis LexA C-terminal domain [Caveney 2019]

Protein in Salmonella enterica UA1876: ATCC 14028, but recAo6869 Km [Medina-Ruiz 2010]

References:
[Garriga 1992] Garriga, X.; Calero, S.; Barbe, J. Nucleotide sequence analysis and comparison of the lexA genes from Salmonella typhimurium, Erwinia carotovora, Pseudomonas aeruginosa and Pseudomonas putida (1992), Mol. Gen. Genet., 236, 125-134.
[Giese 2008] Giese, K.C.; Michalowski, C.B.; Little, J.W. RecA-dependent cleavage of LexA dimers (2008), J. Mol. Biol., 377, 148-161.
[Ubeda 2007] Ubeda, C.; Maiques, E.; Tormo, M.A.; Campoy, S.; Lasa, I.; Barbe, J.; Novick, R.P.; Penades, J.R. SaPI operon I is required for SaPI packaging and is controlled by LexA (2007), Mol. Microbiol., 65, 41-50.
[Lee 2008] Lee, T.; James, M.N. 1.2.ANG.-resolution crystal structures reveal the second tetrahedral intermediates of streptogrisin B (SGPB) (2008), Biochim. Biophys. Acta, 1784, 319-334.
[Smollett 2009] Smollett, K.L.; Fivian-Hughes, A.S.; Smith, J.E.; Chang, A.; Rao, T.; Davis, E.O. Experimental determination of translational start sites resolves uncertainties in genomic open reading frame predictions - application to Mycobacterium tuberculosis (2009), Microbiology, 155, 186-197.
[Kodama 2009] Kodama, S.; Okada, K.; Akimoto, K.; Inui, H.; Ohkawa, H. Recombinant aryl hydrocarbon receptors for bioassay of aryl hydrocarbon receptor ligands in transgenic tobacco plants (2009), Plant Biotechnol. J., 7, 119-128.
[Medina-Ruiz 2010] Medina-Ruiz, L.; Campoy, S.; Latasa, C.; Cardenas, P.; Alonso, J.C.; Barbe, J. Overexpression of the recA gene decreases oral but not intraperitoneal fitness of Salmonella enterica (2010), Infect. Immun., 78, 3217-3223.
[Kimsey 2009] Kimsey, H.H.; Waldor, M.K. Vibrio cholerae LexA coordinates CTX prophage gene expression (2009), J. Bacteriol., 191, 6788-6795.
[Jochmann 2009] Jochmann, N.; Kurze, A.-K.; Czaja, L.F.; Brinkoff, K.; Brune, I.; Hueser, A.T.; Hansmeier, N.; Puehler, A.; Boronok, I.; Tauch, A. Genetic makeup of the Corynebacterium glutamicum LexA regulon deduced from comparative transcriptomics and in vitro DNA band shift assays (2009), Microbiology, 155, 1459-1477.
[Chandran 2010] Chandran, A.; Prabu, J.; Manjunath, G.; Patil, K.; Muniyappa, K.; Vijayan, M. Crystallization and preliminary X-ray studies of the C-terminal domain of Mycobacterium tuberculosis LexA (2010), Acta Crystallogr. Sect. F, 66, 1093-1095.
[Fornelos 2011] Fornelos, N.; Bamford, J.K.; Mahillon, J. Phage-borne factors and host LexA regulate the lytic switch in phage GIL01 (2011), J. Bacteriol., 193, 6008-6019.
[Kumar 2015] Kumar, A.; Kirti, A.; Rajaram, H. LexA protein of cyanobacterium Anabaena sp. strain PCC7120 exhibits in vitro pH-dependent and RecA-independent autoproteolytic activity (2015), Int. J. Biochem. Cell Biol., 59, 84-93.
[Smollett 2012] Smollett, K.L.; Smith, K.M.; Kahramanoglou, C.; Arnvig, K.B.; Buxton, R.S.; Davis, E.O. Global analysis of the regulon of the transcriptional repressor LexA, a key component of SOS response in Mycobacterium tuberculosis (2012), J. Biol. Chem., 287, 22004-22014.
[Chandran 2019] Chandran, A.; Srikalaivani, R.; Paul, A.; Vijayan, M. Biochemical characterization of Mycobacterium tuberculosis LexA and structural studies of its C-terminal segment (2019), Acta Crystallogr. Sect. D, 75, 41-55 .
[Jian 2015] Jian, H.; Xiong, L.; He, Y.; Xiao, X. The regulatory function of LexA is temperature-dependent in the deep-sea bacterium Shewanella piezotolerans WP3 (2015), Front. Microbiol., 6, 627 .
[Erill 2016] Erill, I.; Campoy, S.; Kilic, S.; Barbe, J. The Verrucomicrobia LexA-binding motif insights into the evolutionary dynamics of the SOS response (2016), Front. Mol. Biosci., 3, 33 .
[Kuchinski 2016] Kuchinski, K.S.; Brimacombe, C.A.; Westbye, A.B.; Ding, H.; Beatty, J.T. The SOS response master regulator LexA regulates the gene transfer agent of Rhodobacter capsulatus and represses transcription of the signal transduction protein CckA (2016), J. Bacteriol., 198, 1137-1148 .
[Fornelos 2015] Fornelos, N.; Butala, M.; Hodnik, V.; Anderluh, G.; Bamford, J.K.; Salas, M. Bacteriophage GIL01 gp7 interacts with host LexA repressor to enhance DNA binding and inhibit RecA-mediated auto-cleavage (2015), Nucleic Acids Res., 43, 7315-7329 .
[Schons-Fonseca 2016] Schons-Fonseca, L.; Da Silva, J.; Milanez, J.; Domingos, R.; Smith, J.; Nakaya, H.; Grossman, A.; Ho, P.; Da Costa, R. Analysis of LexA binding sites and transcriptomics in response to genotoxic stress in Leptospira interrogans (2016), Nucleic Acids Res., 44, 1179-1191 .
[Caveney 2019] Caveney, N.A.; Pavlin, A.; Caballero, G.; Bahun, M.; Hodnik, V.; de Castro, L.; Fornelos, N.; Butala, M.; Strynadka, N.C.J. Structural insights into bacteriophage GIL01 gp7 inhibition of host LexA repressor (2019), Structure, 27, 1094-1102 .